Organism: Pseudomonas aeruginosa PAO1
Location: Cytoplasmic Membrane
General function: transmembrane transport

Gene Ontology
Component: integral component of membrane
Process: transmembrane transport

Protein: probable major facilitator superfamily (MFS) transporter probable MFS transporter (PA3718)